Adenylo-succinic acid = AMP + Fumaric acid ( Alanine,Aspartic acid and Asparagine metabolism )
Source: INOH, through Pathway Commons. Organism: Homo sapiens.
Genes (1): ADSL
Small molecules (3): Fumaric acid; N(6)-(1,2-dicarboxyethyl)-AMP; adenosine 5'-monophosphate
These relations were computed from reaction records, so a cited paper may support only one of the underlying steps. Where INOH names a whole class, such as kinases, every member is listed, tested or not.

Relations between its molecules:
Each of Fumaric acid, N(6)-(1,2-dicarboxyethyl)-AMP, adenosine 5'-monophosphate is consumed under control of ADSL.
Each of Fumaric acid, adenosine 5'-monophosphate is used to produce N(6)-(1,2-dicarboxyethyl)-AMP.
N(6)-(1,2-dicarboxyethyl)-AMP is used to produce Fumaric acid, adenosine 5'-monophosphate.
ADSL controls production of Fumaric acid, N(6)-(1,2-dicarboxyethyl)-AMP; adenosine 5'-monophosphate [PMID 1302001, 2004782].
Fumaric acid reacts with adenosine 5'-monophosphate.